Curated chemical-gene interactions, Comparative Toxicogenomics Database
Organism: organism not stated

Interactions in context:
- SLC2A1 protein results in increased uptake of the compound (PMID 23396969)
- Cytochalasin B inhibits the reaction [SLC2A2 protein results in increased uptake of the compound] (PMID 23396969)
- ethylidene glucose inhibits the reaction [SLC2A2 protein results in increased uptake of the compound] (PMID 23396969)
- Glucose inhibits the reaction [SLC2A2 protein results in increased uptake of the compound] (PMID 23396969)
- Phloretin inhibits the reaction [SLC2A2 protein results in increased uptake of the compound] (PMID 23396969)
- Quercetin inhibits the reaction [SLC2A2 protein results in increased uptake of the compound] (PMID 23396969)
- Cytochalasin B inhibits the reaction [SLC2A8 protein results in increased uptake of the compound] (PMID 23396969)
- ethylidene glucose inhibits the reaction [SLC2A8 protein results in increased uptake of the compound] (PMID 23396969)
- Glucose inhibits the reaction [SLC2A8 protein results in increased uptake of the compound] (PMID 23396969)
- Phloretin inhibits the reaction [SLC2A8 protein results in increased uptake of the compound] (PMID 23396969)
- Quercetin inhibits the reaction [SLC2A8 protein results in increased uptake of the compound] (PMID 23396969)

Compound: Dehydroascorbic Acid (MeSH D003683)
